KCND2: innate immunity interactions
Curated in InnateDB. Organism: Homo sapiens.

- CACNA1H interacts with KCND2 (physical association). anti bait coimmunoprecipitation, epithelial cell, embryonic kidney cell line, PMID 20154682
- CACNA1I interacts with KCND2 (physical association). anti bait coimmunoprecipitation, epithelial cell, embryonic kidney cell line, PMID 20154682
- Complex of 3 interactors (physical association). pull down, epithelial cell, embryonic kidney cell line, PMID 20154682